Pak3 (p21 (RAC1) activated kinase 3)
Rattus norvegicus, PhosphoSitePlus regulatory sites

Protein type: EC 2.7.11.1; KINASE; Kinase, protein; Protein kinase, STE; Protein kinase, Ser/Thr (non-receptor)
UniProt: Q62829

Modified sites with a known effect (2):
- S139 phosphorylation: VNNQKYMsFTSGDKS | function: enzymatic activity, induced | PMID 11278486
- T421 phosphorylation: PEQSKRStMVGTPYW | domain Pkinase | function: enzymatic activity, induced | PMID 11278486
